Pathway figure: Unified control of amoeboid pseudopod extension in multiple organisms by branched F-actin in the front and parallel F-actin/myosin in the cortex
Paper: Unified control of amoeboid pseudopod extension in multiple organisms by branched F-actin in the front and parallel F-actin/myosin in the cortex. Peter J. M. van Haastert. PLoS One. 2020;15(12):e0243442. PMC7725310, F6

Caption: (A) Schematic of pseudopod extension for all stains and conditions. An excitable system triggers the START of pseudopod extension with rate constant α. Each extending pseudopod inhibits the start of a new pseudopod A-fold. The pseudopod extends at a rate v, thereby -with time t- reaching a larger size s. The STOP of the pseudopod is mediated by processes that depends on a combination of rate, time and size; together they represent a macroscopic rate constant of stopping . The relative contribution of rate, time and size to STOP is given for polarized Dictyostelium cells. Panels B and C present a physical model. (B) The strong polymerization of branched F-actin (bF-actin) induces a forward force; at the start of pseudopod extension, the force F0 is mediated by about 4000 bF-actin filament at the emerging tip (see S6 Fig in ). (C) The experiments reveal that multiple counterforces contribute to pseudopod STOP; see text for details. Panels D-G presents the outcome of mutant analysis in Dictyostelium. (E) The extending pseudopod. In Dictyostelium a Ras-bF-actin-excitable system triggers pseudopod extension by activating Rac1 and the Scar complex, which induces Arp2/3-mediated actin nucleation and branching; scar-null cells stop prematurely. (F) Inhibition of new pseudopods. The cortex is a ~100 nm thick sheet under the plasma membrane consisting of parallel F-actin filaments (pF-actin), myosin filament and additional F-actin-binding proteins; formins stimulate and stabilize the pF-actin/myosin structure. Branched-F-actin is not easily formed in a strong cortex. Observations reveal that an extending pseudopod very fast generates an unknown global signal X that inhibits new pseudopods. This inhibition requires RacE and the pF-actin/formin/myosin cortex (cluster a in S7 Fig in ). (G) The uropod. In Dictyostelium, a cGMP-based signaling pathway activates the interaction between myosin filaments and pF-actin filaments, leading to contraction of the uropod. Pseudopods that extend at a very high rate stop prematurely in cells with a very strong uropod (cluster b in S7 Fig in ). In mammalian cells the three major components of the cell -pseudopod, cortex and uropod- play similar roles as in Dictyostelium, but the excitable system in panel E may have other small GTP-proteins such as CDC42, and the uropod in panel G is not regulated by cGMP but by the Rho-kinase Rock.
